One subsystem of Kulyashov2020 - Genome-Scale Metabolic Model for Geobacillus icigianus (BioModels BIOMD0000001091), a genome-scale metabolic model of Geobacillus icigianus: 2 reactions and 5 genes.
The model assigns no subsystems; reactions are grouped by the KEGG pathway of their KEGG reaction, so a group may be only a fragment of its pathway.

1. (2E,6E)-farnesyl-diphosphate lyase [(3E,6E)-alpha-farnesene-forming], EC 4.2.3.46
   Farnesyldiphosphate <=> alpha-Farnesene + H+ + PPi  (cytosol)
   Genes: EP10_12335 and KFX32672.1

2. squalene,NADPH:oxygen oxidoreductase (2,3-epoxidizing), EC 1.14.13.132, 1.14.99.7
   H+ + NADPH + O2 + Supraene <=> Squalene 2,3-oxide + H2O + NADP  (cytosol)
   Genes: KFX35387.1 and KFX34910.1 and KFX32601.1

Genes: EP10_12335, KFX32672.1, KFX35387.1, KFX34910.1, KFX32601.1

Subsystem: Sesquiterpenoid and triterpenoid biosynthesis